RHEA:36335: D-glucuronate + NAD(+) + H2O = D-glucarate + NADH + 2 H(+)

Left side:
- D-glucuronate [D-glucopyranuronate]: CHEBI:58720; formula C6H9O7, charge -1; SMILES O=C([O-])[C@H]1OC(O)[C@H](O)[C@@H](O)[C@@H]1O
- NAD(+) [NAD(1−)]: CHEBI:57540; formula C21H26N7O14P2, charge -1; SMILES NC(=O)c1ccc[n+]([C@@H]2O[C@H](COP(=O)([O-])OP(=O)([O-])OC[C@H]3O[C@@H](n4cnc5c(N)ncnc54)[C@H](O)[C@@H]3O)[C@@H](O)[C@H]2O)c1
- H2O [water]: CHEBI:15377; formula H2O, charge 0; SMILES O
Right side:
- D-glucarate [D-glucarate(2−)]: CHEBI:30612; formula C6H8O8, charge -2; SMILES O=C([O-])[C@@H](O)[C@@H](O)[C@H](O)[C@@H](O)C(=O)[O-]
- NADH [NADH(2−)]: CHEBI:57945; formula C21H27N7O14P2, charge -2; SMILES NC(=O)C1=CN([C@@H]2O[C@H](COP(=O)([O-])OP(=O)([O-])OC[C@H]3O[C@@H](n4cnc5c(N)ncnc54)[C@H](O)[C@@H]3O)[C@@H](O)[C@H]2O)C=CC1
- 2 x H(+) [hydron]: CHEBI:15378; formula H, charge 1; SMILES [H+]
Reaction SMILES (left to right): O=C([O-])[C@H]1OC(O)[C@H](O)[C@@H](O)[C@@H]1O.NC(=O)C1=CC=C[N+]([C@@H]2O[C@H](COP(=O)([O-])OP(=O)([O-])OC[C@H]3O[C@@H](N4C=NC5=C4N=CN=C5N)[C@H](O)[C@@H]3O)[C@@H](O)[C@H]2O)=C1.[H]O[H]>>O=C([O-])[C@@H](O)[C@@H](O)[C@H](O)[C@@H](O)C(=O)[O-].NC(=O)C1=CN([C@@H]2O[C@H](COP(=O)([O-])OP(=O)([O-])OC[C@H]3O[C@@H](N4C=NC5=C4N=CN=C5N)[C@H](O)[C@@H]3O)[C@@H](O)[C@H]2O)C=CC1.[H+].[H+]
Status: approved, chemically balanced.
Cross-references: MetaCyc RXN-11407; KEGG R09447

Literature: PMID:19060141
